Published model iCR744: Purine and Pyrimidine Biosynthesis
Organism: an organism that the file does not name
20 reactions and 18 genes.
The model file names no subsystems; reactions are grouped by the subsystem or pathway that their identifiers have in BiGG, VMH, KEGG or MetaCyc, so a group may be only a fragment of its pathway.

1. aspartate carbamoyltransferase, EC 2.1.3.2
   asp-L + cbp => cbasp + h + pi  (cytoplasm)
   Genes: Rfer_1380

2. dihydroorotase, EC 3.5.2.3
   dhor-S + h2o <=> cbasp + h  (cytoplasm)
   Genes: Rfer_1381 or Rfer_3464

3. orotidine-5'-phosphate decarboxylase, EC 4.1.1.23
   h + orot5p => co2 + ump  (cytoplasm)
   Genes: Rfer_3776

4. adenylosuccinate lyase, EC 4.3.2.2
   25aics <=> aicar + fum  (cytoplasm)
   Genes: Rfer_4049

5. phosphoribosylaminoimidazolecarboxamide formyltransferase, EC 2.1.2.3
   10fthf + aicar <=> fprica + thf  (cytoplasm)
   Genes: Rfer_1582

6. IMP cyclohydrolase, EC 2.1.2.3, 3.5.4.10
   h2o + imp <=> fprica  (cytoplasm)
   Genes: Rfer_1582

7. phosphoribosylglycinamide formyltransferase, EC 2.1.2.2
   10fthf + gar <=> fgam + h + thf  (cytoplasm)
   Genes: Rfer_1649

8. phosphoribosylformylglycinamidine synthase, EC 6.3.5.3
   atp + fgam + gln-L + h2o => adp + fpram + glu-L + 2 h + pi  (cytoplasm)
   Genes: Rfer_2420

9. phosphoribosylaminoimidazole synthetase, EC 6.3.3.1
   atp + fpram => adp + air + h + pi  (cytoplasm)
   Genes: Rfer_2512

10. adenylsuccinate lyase, EC 4.3.2.2
   dcamp <=> amp + fum  (cytoplasm)
   Genes: Rfer_4049

11. CTP synthase (glutamine), EC 6.3.4.2
   atp + gln-L + h2o + utp => adp + ctp + glu-L + 2 h + pi  (cytoplasm)
   Genes: Rfer_2648

12. dihydoorotic acid dehydrogenase (quinone8)
   dhor-S + ubq8 => orot + ubq8h2  (cytoplasm)
   Genes: Rfer_2205

13. orotate phosphoribosyltransferase, EC 2.4.2.10
   orot5p + ppi <=> orot + prpp  (cytoplasm)
   Genes: Rfer_3928

14. glutamine phosphoribosyldiphosphate amidotransferase, EC 2.4.2.14
   gln-L + h2o + prpp => glu-L + ppi + pram  (cytoplasm)
   Genes: Rfer_2683

15. dihydroorotic acid (menaquinone-8)
   dhor-S + mqn8 => mql8 + orot  (cytoplasm)
   Genes: Rfer_2205

16. Phosphoribosylglycinamide formyltransferase 2, EC 2.1.2, 2.1.2.-
   atp + for + gar => adp + fgam + h + pi  (cytoplasm)
   Genes: Rfer_3559

17. IMP dehydrogenase, EC 1.1.1.205
   h2o + imp + nad => h + nadh + xmp  (cytoplasm)
   Genes: Rfer_2288

18. GMP synthase (glutamine-hydrolysing), EC 6.3.5.2
   atp + gln-L + h2o + xmp => amp + glu-L + gmp + 2 h + ppi  (cytoplasm)
   Genes: Rfer_2287

19. GMP reductase, EC 1.7.1.7
   gmp + 2 h + nadph => imp + nadp + nh4  (cytoplasm)
   Genes: Rfer_3037

20. adenylosuccinate synthetase, EC 6.3.4.4
   asp-L + gtp + imp => dcamp + gdp + 2 h + pi  (cytoplasm)
   Genes: Rfer_2296

Genes: Rfer_1582, Rfer_1380, Rfer_2288, Rfer_3776, Rfer_3037, Rfer_4049, Rfer_2296, Rfer_2648, Rfer_2205, Rfer_1381, Rfer_3464, Rfer_1649, Rfer_3559, Rfer_2683, Rfer_2287, Rfer_3928, Rfer_2512, Rfer_2420